Reaction: H2O + N-Chloroacetylglycine <-> Glycine + Chloroacetic acid (SABIO-RK)

Escherichia coli: acetylornithine deacetylase (EC 3.5.1.16), argE (P23908). Source: Mechanistic analysis of the argE-encoded N-acetylornithine deacetylase (PMID 10684608).
  - N-Chloroacetylglycine + H2O => Glycine + Chloroacetic acid; cofactor Co2+; rate law Michaelis-Menten; recombinant; pH 7, 25 °C; concentration(N-Chloroacetylglycine) 0 to 0.05 M, concentration(Co2+) 0.0001 M, kcat/Km(N-Chloroacetylglycine) 1.9e+04 M^-1 s^-1, Km(N-Chloroacetylglycine) 0.007 ± 0.001 M, kcat 130 ± 10 s^-1